Signed pathway graph from BioCarta. Organism: Homo sapiens.

- PIP2 activates or gives rise to (+) DAG; IP3
- guanosine 5`-triphosphate activates or gives rise to (+) nucleoside diphosphate; RAP2B
- ATP activates or gives rise to (+) cAMP
- Epinephrine/B2AR is a complex of Epinephrine, ADRB2
- Epinephrine/B2AR activates or gives rise to (+) G-alpha-S/AC
- H89 inhibits (-) PKA
- Prostaglandin E1/PGE1R is a complex of befar (tn), PTGER1
- Prostaglandin E1/PGE1R activates or gives rise to (+) G-alpha-S/AC
- Forskolin/B2AR is a complex of coleonol, ADRB2
- Forskolin/B2AR activates or gives rise to (+) G-alpha-S/AC
- G-alpha-S/AC activates or gives rise to (+) cAMP
- cAMP activates or gives rise to (+) RAPGEF3; PKA
- RAPGEF3 activates or gives rise to (+) RAP2B
- RAP2B activates or gives rise to (+) PLCE1; nucleoside diphosphate
- PLCE1 activates or gives rise to (+) IP3
- IP3 activates or gives rise to (+) Ca2+

Genes (5): ADRB2, PLCE1, PTGER1, RAP2B, RAPGEF3

Pathway: phospholipase c-epsilon pathway